Siroheme biosynthesis in Pseudomonas fluorescens

Class: Porphyrin-containing compound metabolism

Sub-pathway: precorrin-2 from uroporphyrinogen III
Step 1 of 1: Uroporphyrinogen-III C-methyltransferase, gene cobA, UniProt P37725, EC 2.1.1.107
  uroporphyrinogen III + 2 S-adenosyl-L-methionine => precorrin-2 + 2 S-adenosyl-L-homocysteine + H(+) [RHEA:32459]
  Evidence for the pathway: by similarity
